Enzyme: adenosylcobyric acid synthase (glutamine-hydrolysing)
EC 6.3.5.10
Class: Ligases > Forming carbon-nitrogen bonds > Carbon-nitrogen ligases with glutamine as amido-N-donor
Systematic name: adenosylcobyrinic-acid-a,c-diamide:L-glutamine amido-ligase (ADP-forming)
Also called: CobQ; cobyric acid synthase; 5'-deoxy-5'-adenosylcobyrinic-acid-a,c-diamide:L-glutamine amido-ligase; Ado-cobyric acid synthase [glutamine hydrolyzing]

Reaction
* 4 ATP + adenosylcobyrinic acid a,c-diamide + 4 L-glutamine + 4 H2O = 4 ADP + 4 phosphate + adenosylcobyric acid + 4 L-glutamate

Reactions in KEGG
* Adenosyl cobyrinate a,c diamide + 4 L-Glutamine + 4 ATP + 4 H2O <=> Adenosyl cobyrinate hexaamide + 4 L-Glutamate + 4 Orthophosphate + 4 ADP (R05225)

Substrates
* ATP; adenosylcobyrinic acid a,c-diamide; L-glutamine; H2O

Products
* ADP; phosphate; adenosylcobyric acid; L-glutamate

Pathways
* Porphyrin metabolism (map00860)
* Metabolic pathways (map01100)

Comment
* Requires Mg2+. NH3 can act instead of glutamine. This enzyme catalyses the four-step amidation sequence from cobyrinic acid a,c-diamide to cobyric acid via the formation of cobyrinic acid triamide, tetraamide and pentaamide intermediates.

Orthologs
* adenosylcobyric acid synthase (cobQ, cbiP, K02232)

History
* EC 6.3.5.10 created 2004

References
* Blanche F et al. Biosynthesis of vitamin B12: stepwise amidation of carboxyl groups b, d, e, and g of cobyrinic acid a,c-diamide is catalyzed by one enzyme in Pseudomonas denitrificans. J Bacteriol 173:6046-51 (1991) PMID:1917839
* Warren MJ et al. The biosynthesis of adenosylcobalamin (vitamin B12). Nat Prod Rep 19:390-412 (2002) PMID:12195810
